Reaction: 5'-O-phosphonoadenylyl-(3'->5')-adenosine phosphohydrolase
KEGG reaction R12346

Equation:
5'-O-Phosphonoadenylyl-(3'->5')-adenosine + H2O <=> 2 AMP

Compounds:
* H2O (C00001, H2O)
* AMP (C00020, C10H14N5O7P)
* 5'-O-Phosphonoadenylyl-(3'->5')-adenosine (C22092, C20H26N10O13P2)

Substrate-product pairs:
* AMP / 5'-O-Phosphonoadenylyl-(3'->5')-adenosine (RC00078)

Enzymes:
* pApA phosphodiesterase (EC 3.1.4.60)
